MAPK11: pathway-derived functional interactions
Reactome functional interaction network. Organism: Homo sapiens.

MAPK11 acts on [activation, catalysis, same complex, shared input] MAPKAPK2, MEF2A, MEF2C.
MAPK11 acts on [activation, catalysis] ATF2, DDIT3, MAX, MYC, PLA2G4A, PPARGC1A, RPS6KA4, RPS6KA5, TP53, TP73.
MAPK11 acts on [activation, same complex] MAPKAPK5.
MAPK11 acts on [activation] ATF6, CDC25B, CEBPA, CEBPB, CREB1, EIF4E, ELK4, ESR1, ETV1, GDI1, HSPB1, KRT19, KRT8, LSP1, MEF2B, MEF2D, MITF, NR3C1, SLC9A1, SRF, STAT1, TH, TSC2, USF1, YWHAZ.
MAPK11 acts on [catalysis, same complex, shared input] MAPKAPK3, MKNK1, TCF3.
MAPK11 acts on [catalysis] BMI1, CBX2, CBX4, CBX6, CBX8, ELK1, FOS, H3-3A, H3C1, H3C15, H4C1, KHSRP, MKNK2, NCF1, NCF2, NCF4, PHC1, PHC2, PHC3, RING1, RNF2, SCMH1, TP63.
MAPK11 inhibits (-) [inhibition] EEF2K, MAP3K7, TAB1, TAB2.
MAPK11 inhibits (-) and is acted on by [activation, inhibition] TRAF6.
MAPK11 is acted on by [activation, catalysis, same complex, shared input] CDC42.
MAPK11 is acted on by [activation, catalysis, same reaction] MAP2K6.
MAPK11 is acted on by [activation, catalysis] FYN, MAP2K3, MAP2K4, PAK2, SRC.
MAPK11 is acted on by [activation] BLK, CCM2, CD40, CD40LG, DUSP8, ESR2, FGR, GNB1, GNG2, HCK, IL2, IL2RA, IL2RB, IL2RG, JAK1, JAK3, LCK, LYN, MAP2K7, MAP3K1, MAP3K12, MAP3K3, PAK1, PAK3, RAC1, RALA, RALB, SHC1, SP1, SYK, TRAF2, YES1.
MAPK11 is acted on by [catalysis] KDR, NCK1, NCK2, VEGFA.
MAPK11 is acted on by [expression control] CTCF, REST.
MAPK11 is functionally linked, without direction, to [catalysis, inhibition, same complex, shared input] DUSP10.
MAPK11 is functionally linked, without direction, to [same complex, shared input] ABL1, BNIP2, BOC, CDH15, CDH2, CDON, CTNNA1, CTNNA2, CTNNB1, DUSP1, DUSP16, HBP1, SPAG9.
MAPK11 is functionally linked, without direction, to [same reaction] MAPK14, RB1, RPS6KA1.